Hyperglycemia-induced vascular damage
Diabetes and vascular disease: pathophysiology, clinical consequences, and medical therapy: part I. Francesco Paneni, et al. Eur Heart J. 2013 Aug 14;34(31):2436-2443. PMC3743069, F1

Mechanisms of hyperglycemia-induced vascular damage. High intracellular glucose concentrations lead to PKC activation and subsequent ROS production by NADPH oxidase and p66Shc adaptor protein. Increased oxidative stress rapidly inactivates NO leading to formation of the pro-oxidant ONOO− responsible for protein nitrosylation. Reduced NO availability is also due to PKC-dependent eNOS deregulation. Indeed, PKC triggers enzyme up-regulation thus enhancing eNOS uncoupling and leading to a further accumulation of free radicals. On the other hand, hyperglycemia reduces eNOS activity blunting activatory phosphorylation at Ser1177. Together with the lack of NO, glucose-induced PKC activation causes increased synthesis of ET-1 favouring vasoconstriction and platelet aggregation. Accumulation of superoxide anion also triggers up-regulation of pro-inflammatory genes MCP-1, VCAM-1, and ICAM-1 via activation of NF-kB signalling. These events lead to monocyte adhesion, rolling, and diapedesis with formation of foam cells in the sub-endothelial layer. Foam cell-derived inflammatory cytockines maintain vascular inflammation as well as proliferation of smooth muscle cells, accelerating the atherosclerotic process. Endothelial dysfunction in diabetes also derives from increased synthesis of TXA2 via up-regulation of COX-2 and inactivation of PGIS by increased nitrosylation. Furthermore, ROS increase the synthesis of glucose metabolite methylglyoxal leading to activation of AGE/RAGE signalling and the pro-oxidant hexosamine and polyol pathway flux. PKC, protein kinase C; eNOS, endothelial nitric oxide synthase; ET1, endothelin 1; ROS, reactive oxygen species; NO, nitric oxide; MCP-1, monocyte chemoattractant protein-1; VCAM-1, vascular cell adhesion molecule-1; ICAM-1, intracellular cell adhesion molecule-1; AGE, advanced glycation end product.

Possible Homo sapiens genes, matched automatically to the figure's text: PARP16, PRKCA, RELB, REL, TIPARP, PRKCB, NFKB2, PARP14, PRKCH, TNKS, PRKCD, NFKB1, CCL2, PRKCI, PRKCG, RELA, PARP2, PRKD3, PARP10, PRKCE, TNF, PARP6, PARP3, TET1, TICAM1, PARP15, PARP4, PARP11, PRKCQ, SELL, PARP1, PARP9, TNKS2, SELP, PRKCZ, SELE, PARP12, PARP8
